Reaction: S-adenosyl-L-homocysteine (MNXM1102167) + an N3-methyluracil1498 in 16S rRNA (MNXM14042) + H(+) (MNXM1) = S-adenosyl-L-methionine (MNXM1363767) + a uracil2634 in 25S rRNA (MNXM148851)
Mass and charge balanced.

The same reaction in each source database:
- MetaCyc: S-adenosyl-L-methionine + a uracil2634 in 25S rRNA => S-adenosyl-L-homocysteine + an N3-methyluracil2634 in 25S rRNA + H+

Names: 25S rRNA (uracil(2634)-N(3))-methyltransferase
EC numbers: 2.1.1.313 (25S rRNA (uracil(2634)-N(3))-methyltransferase)
Source identifiers: MetaCyc RXN-15846
MetaNetX MNXR119670
